Ric-8A G(i) alpha-1 subunit complex
Rattus norvegicus, CORUM

Functions: guanyl-nucleotide exchange factor activity
Purification: two hybrid; cosedimentation
Reference: PMID 12509430

Subunits (2):
- Gnai1 (G protein subunit alpha i1): Guanine nucleotide-binding protein G
- Ric8a (RIC8 guanine nucleotide exchange factor A): Synembryn-A
